S-methyl-5'-thioadenosine degradation II

Organism: Homo sapiens
Source: HumanCyc 17.1

Identifier: PWY-6756
Synonyms: methylthioadenosine degradation II; S-methyl-5'-thioadenosine degradation II
Pathway class: S-methyl-5'-thioadenosine Degradation
Evidence: computational, experimental
References: PMID 8687427

Summary:
General Background S-methyl-5'-thioadenosine (MTA) is a side product in the biosynthesis of several important compounds. An important case is polyamine synthesis, where L-methionine is consumed through the utilization of S-adenosyl-L-methionine (SAM) in a reaction that releases MTA (see the pathway superpathway of polyamine biosynthesis II). MTA is a strong inhibitor of polyamine biosynthesis and transmethylation reactions, and its concentration needs to be tightly regulated. Another example is found in the pathogen Pseudomonas aeruginosa, where MTA is a by product in the synthesis of the autoinducer compounds PAI-1 and PAI-1-2 (see autoinducer AI-1 biosynthesis). To ensure that the pathways that produce MTA as a byproduct are not blocked, the organism must remove this compound. The most common way of achieving it is through the methionine salvage pathway, in which MTA is recycled through a series of reactions back to AMP and L-methionine. While the methionine salvage pathway is widely conserved, its initial steps, converting MTA to S-methyl-5-thio-α-D-ribose 1-phosphate, differ among microorganisms and plants (such as the bacteria Klebsiella pneumoniae [PMID 8694776] and Bacillus subtilis [PMID 12022921]), protozoans (such as Giardia intestinalis and Plasmodium falciparum [PMID 2854458]) and mammalian cells. The different routes employed by these organisms are described in the different pathways under S-methyl-5'-thioadenosine Degradation. About This Pathway Higher eukaryotes possess the enzyme 5'-methylthioadenosine phosphorylase (EC 2.4.2.28), which converts S-methyl-5'-thioadenosine into S-methyl-5-thio-α-D-ribose 1-phosphate in a single step. The enzyme draws special interest since it has been shown that all normal tissues (and cell lines established from normal tissues) show clearly detectable MTAPase activity, while a large number of cell lines derived from malignancies and primary tumors completely lacks the phosphorylase activity [PMID 6785752]. This may make it possible to administer drug therapies that would only affect tumor cells [PMID 8687427].

Reaction steps:
1. S-methyl-5'-thioadenosine + phosphate => S-methyl-5-thio-α-D-ribose 1-phosphate + adenine (EC 2.4.2.28; 5-METHYLTHIOADENOSINE-PHOSPHORYLASE-RXN)
   enzyme: 5'-methylthioadenosine phosphorylase, encoded by MTAP; inhibited by 5'-chloroformycin, 5'-methylthiotubercidin; evidence: experimental, PMID 8687427. Note: The human 5'-methylthioadenosine phosphorylase has been cloned and recombinantly expressed in bacteria. The purified protein was characterized with regard to physicochemical, immunological and kinetic features and its molecular function confirmed [PMID 8687427]. The purified protein was only active in its trimeric form.

Genes (1): MTAP
